A KEGG ortholog group

Functional classification
- KEGG Orthology (KO) > Brite Hierarchies > Protein families: metabolism > Protein phosphatases and associated proteins
- KEGG Orthology (KO) > Brite Hierarchies > Protein families: genetic information processing > Chaperones and folding catalysts
- KEGG Orthology (KO) > Brite Hierarchies > Protein families: signaling and cellular processes > Cytoskeleton proteins
- Protein phosphatases and associated proteins > Protein serine/threonine phosphatases > Phosphoprotein phosphatases (PPPs) > Protein phosphatase-1 > PP1-interacting proteins (PIPs)
- Chaperones and folding catalysts > Protein folding catalysts > Peptidyl prolyl isomerase > FKBP
- Cytoskeleton proteins > Eukaryotic cytoskeleton proteins > Actin filaments / Microfilaments > Actin-binding proteins > Others
- Cytoskeleton proteins > Eukaryotic cytoskeleton proteins > Microtubules > Tubulin-binding proteins > Others

This ortholog is FK506-binding protein 15.
KEGG ortholog K17478
Symbol: FKBP15, WAFL

Genes in model organisms
- Homo sapiens (human): FKBP15
- Mus musculus (house mouse): Fkbp15
- Rattus norvegicus (rat): Fkbp15
- Danio rerio (zebrafish): fkbp15b, fkbp15a

Cross-references
- GO: 0005528

References
- Viklund IM et al. WAFL, a new protein involved in regulation of early endocytic transport at the intersection of actin and microtubule dynamics. Exp Cell Res 315:1040-52 (2009) doi:10.1016/j.yexcr.2008.12.004
